A mathematical model (Saccharomyces cerevisiae)

- function_245(Keq_r_0965, Vmax_r_0965, intracellular, kmp_s_0557r_0965, kms_s_0561r_0965, s_0557, s_0561) = Vmax_r_0965 * (1 / kms_s_0561r_0965)^1 * (s_0561^1 - s_0557^1 / Keq_r_0965) / (1 + s_0561 / kms_s_0561r_0965 + 1 + s_0557 / kmp_s_0557r_0965 - 1) / intracellular
- function_246(Keq_r_0967, Vmax_r_0967, intracellular, kmp_s_0669r_0967, kmp_s_0763_br_0967, kmp_s_1290r_0967, kms_s_1293r_0967, kms_s_1447r_0967, s_0669, s_0763_b, s_1290, s_1293, s_1447) = Vmax_r_0967 * (1 / kms_s_1293r_0967)^1 * (1 / kms_s_1447r_0967)^1 * (s_1293^1 * s_1447^1 - s_0669^1 * s_0763_b^1 * s_1290^1 / Keq_r_0967) / ((1 + s_1293 / kms_s_1293r_0967) * (1 + s_1447 / kms_s_1447r_0967) + (1 + s_0669 / kmp_s_0669r_0967) * (1 + s_0763_b / kmp_s_0763_br_0967) * (1 + s_1290 / kmp_s_1290r_0967) - 1) / intracellular
- function_247(Keq_r_0969, Vmax_r_0969, intracellular, kmp_s_0185r_0969, kmp_s_0763_br_0969, kmp_s_0929r_0969, kmp_s_1087r_0969, kms_s_0942r_0969, kms_s_1082r_0969, kms_s_1434_br_0969, s_0185, s_0763_b, s_0929, s_0942, s_1082, s_1087, s_1434_b) = Vmax_r_0969 * (1 / kms_s_0942r_0969)^1 * (1 / kms_s_1082r_0969)^1 * (1 / kms_s_1434_br_0969)^1 * (s_0942^1 * s_1082^1 * s_1434_b^1 - s_0185^1 * s_0763_b^1 * s_0929^1 * s_1087^1 / Keq_r_0969) / ((1 + s_0942 / kms_s_0942r_0969) * (1 + s_1082 / kms_s_1082r_0969) * (1 + s_1434_b / kms_s_1434_br_0969) + (1 + s_0185 / kmp_s_0185r_0969) * (1 + s_0763_b / kmp_s_0763_br_0969) * (1 + s_0929 / kmp_s_0929r_0969) * (1 + s_1087 / kmp_s_1087r_0969) - 1) / intracellular
- function_248(Keq_r_0970, Vmax_r_0970, intracellular, kmp_s_0942r_0970, kmp_s_1091r_0970, kmp_s_1434_br_0970, kms_s_0763_br_0970, kms_s_0867r_0970, kms_s_0899r_0970, kms_s_1096r_0970, s_0763_b, s_0867, s_0899, s_0942, s_1091, s_1096, s_1434_b) = Vmax_r_0970 * (1 / kms_s_0763_br_0970)^1 * (1 / kms_s_0867r_0970)^1 * (1 / kms_s_0899r_0970)^1 * (1 / kms_s_1096r_0970)^1 * (s_0763_b^1 * s_0867^1 * s_0899^1 * s_1096^1 - s_0942^1 * s_1091^1 * s_1434_b^1 / Keq_r_0970) / ((1 + s_0763_b / kms_s_0763_br_0970) * (1 + s_0867 / kms_s_0867r_0970) * (1 + s_0899 / kms_s_0899r_0970) * (1 + s_1096 / kms_s_1096r_0970) + (1 + s_0942 / kmp_s_0942r_0970) * (1 + s_1091 / kmp_s_1091r_0970) * (1 + s_1434_b / kmp_s_1434_br_0970) - 1) / intracellular
- function_249(Keq_r_0972, Vmax_r_0972, intracellular, kmp_s_0218r_0972, kmp_s_0470r_0972, kmp_s_0514r_0972, kms_s_0943r_0972, kms_s_1187r_0972, s_0218, s_0470, s_0514, s_0943, s_1187) = Vmax_r_0972 * (1 / kms_s_0943r_0972)^1 * (1 / kms_s_1187r_0972)^1 * (s_0943^1 * s_1187^1 - s_0218^1 * s_0470^1 * s_0514^1 / Keq_r_0972) / ((1 + s_0943 / kms_s_0943r_0972) * (1 + s_1187 / kms_s_1187r_0972) + (1 + s_0218 / kmp_s_0218r_0972) * (1 + s_0470 / kmp_s_0470r_0972) * (1 + s_0514 / kmp_s_0514r_0972) - 1) / intracellular
- function_250(Keq_r_0976, Vmax_r_0976, intracellular, kmp_s_1091r_0976, kmp_s_1306r_0976, kms_s_0217r_0976, kms_s_0763_br_0976, kms_s_1096r_0976, s_0217, s_0763_b, s_1091, s_1096, s_1306) = Vmax_r_0976 * (1 / kms_s_0217r_0976)^1 * (1 / kms_s_0763_br_0976)^1 * (1 / kms_s_1096r_0976)^1 * (s_0217^1 * s_0763_b^1 * s_1096^1 - s_1091^1 * s_1306^1 / Keq_r_0976) / ((1 + s_0217 / kms_s_0217r_0976) * (1 + s_0763_b / kms_s_0763_br_0976) * (1 + s_1096 / kms_s_1096r_0976) + (1 + s_1091 / kmp_s_1091r_0976) * (1 + s_1306 / kmp_s_1306r_0976) - 1) / intracellular
- function_251(Keq_r_0977, Vmax_r_0977, intracellular, kmp_s_0267r_0977, kmp_s_0400r_0977, kmp_s_0763_br_0977, kms_s_0446r_0977, kms_s_1306r_0977, s_0267, s_0400, s_0446, s_0763_b, s_1306) = Vmax_r_0977 * (1 / kms_s_0446r_0977)^1 * (1 / kms_s_1306r_0977)^1 * (s_0446^1 * s_1306^1 - s_0267^1 * s_0400^1 * s_0763_b^1 / Keq_r_0977) / ((1 + s_0446 / kms_s_0446r_0977) * (1 + s_1306 / kms_s_1306r_0977) + (1 + s_0267 / kmp_s_0267r_0977) * (1 + s_0400 / kmp_s_0400r_0977) * (1 + s_0763_b / kmp_s_0763_br_0977) - 1) / intracellular
- function_252(Keq_r_0991, Vmax_r_0991, intracellular, kmp_s_0040r_0991, kmp_s_1082r_0991, kmp_s_1434_br_0991, kms_s_0763_br_0991, kms_s_1087r_0991, kms_s_1160r_0991, kms_s_1327r_0991, s_0040, s_0763_b, s_1082, s_1087, s_1160, s_1327, s_1434_b) = Vmax_r_0991 * (1 / kms_s_0763_br_0991)^1 * (1 / kms_s_1087r_0991)^1 * (1 / kms_s_1160r_0991)^1 * (1 / kms_s_1327r_0991)^1 * (s_0763_b^1 * s_1087^1 * s_1160^1 * s_1327^1 - s_0040^1 * s_1082^1 * s_1434_b^1 / Keq_r_0991) / ((1 + s_0763_b / kms_s_0763_br_0991) * (1 + s_1087 / kms_s_1087r_0991) * (1 + s_1160 / kms_s_1160r_0991) * (1 + s_1327 / kms_s_1327r_0991) + (1 + s_0040 / kmp_s_0040r_0991) * (1 + s_1082 / kmp_s_1082r_0991) * (1 + s_1434_b / kmp_s_1434_br_0991) - 1) / intracellular
- function_131(Keq_r_0512, Vmax_r_0512, intracellular, kmp_s_0905r_0512, kmp_s_1082r_0512, kmp_s_1207r_0512, kms_s_0763_br_0512, kms_s_0894r_0512, kms_s_1087r_0512, s_0763_b, s_0894, s_0905, s_1082, s_1087, s_1207) = Vmax_r_0512 * (1 / kms_s_0763_br_0512)^1 * (1 / kms_s_0894r_0512)^1 * (1 / kms_s_1087r_0512)^1 * (s_0763_b^1 * s_0894^1 * s_1087^1 - s_0905^1 * s_1082^1 * s_1207^1 / Keq_r_0512) / ((1 + s_0763_b / kms_s_0763_br_0512) * (1 + s_0894 / kms_s_0894r_0512) * (1 + s_1087 / kms_s_1087r_0512) + (1 + s_0905 / kmp_s_0905r_0512) * (1 + s_1082 / kmp_s_1082r_0512) * (1 + s_1207 / kmp_s_1207r_0512) - 1) / intracellular
- function_132(Keq_r_0514, Vmax_r_0514, intracellular, kmp_s_0333r_0514, kmp_s_0605r_0514, kmp_s_0899r_0514, kms_s_0331r_0514, kms_s_0907r_0514, kms_s_1434_br_0514, s_0331, s_0333, s_0605, s_0899, s_0907, s_1434_b) = Vmax_r_0514 * (1 / kms_s_0331r_0514)^1 * (1 / kms_s_0907r_0514)^1 * (1 / kms_s_1434_br_0514)^1 * (s_0331^1 * s_0907^1 * s_1434_b^1 - s_0333^1 * s_0605^1 * s_0899^1 / Keq_r_0514) / ((1 + s_0331 / kms_s_0331r_0514) * (1 + s_0907 / kms_s_0907r_0514) * (1 + s_1434_b / kms_s_1434_br_0514) + (1 + s_0333 / kmp_s_0333r_0514) * (1 + s_0605 / kmp_s_0605r_0514) * (1 + s_0899 / kmp_s_0899r_0514) - 1) / intracellular
- function_133(Keq_r_0515, Vmax_r_0515, intracellular, kmp_s_0400r_0515, kmp_s_0763_br_0515, kmp_s_0907r_0515, kmp_s_1207r_0515, kms_s_0430r_0515, kms_s_0446r_0515, kms_s_0899r_0515, s_0400, s_0430, s_0446, s_0763_b, s_0899, s_0907, s_1207) = Vmax_r_0515 * (1 / kms_s_0430r_0515)^1 * (1 / kms_s_0446r_0515)^1 * (1 / kms_s_0899r_0515)^1 * (s_0430^1 * s_0446^1 * s_0899^1 - s_0400^1 * s_0763_b^1 * s_0907^1 * s_1207^1 / Keq_r_0515) / ((1 + s_0430 / kms_s_0430r_0515) * (1 + s_0446 / kms_s_0446r_0515) * (1 + s_0899 / kms_s_0899r_0515) + (1 + s_0400 / kmp_s_0400r_0515) * (1 + s_0763_b / kmp_s_0763_br_0515) * (1 + s_0907 / kmp_s_0907r_0515) * (1 + s_1207 / kmp_s_1207r_0515) - 1) / intracellular
- function_134(Keq_r_0525, Vmax_r_0525, intracellular, kmp_s_0265r_0525, kmp_s_0763_br_0525, kmp_s_1087r_0525, kms_s_0731r_0525, kms_s_1082r_0525, kms_s_1207r_0525, s_0265, s_0731, s_0763_b, s_1082, s_1087, s_1207) = Vmax_r_0525 * (1 / kms_s_0731r_0525)^1 * (1 / kms_s_1082r_0525)^1 * (1 / kms_s_1207r_0525)^1 * (s_0731^1 * s_1082^1 * s_1207^1 - s_0265^1 * s_0763_b^1 * s_1087^1 / Keq_r_0525) / ((1 + s_0731 / kms_s_0731r_0525) * (1 + s_1082 / kms_s_1082r_0525) * (1 + s_1207 / kms_s_1207r_0525) + (1 + s_0265 / kmp_s_0265r_0525) * (1 + s_0763_b / kmp_s_0763_br_0525) * (1 + s_1087 / kmp_s_1087r_0525) - 1) / intracellular
- function_135(Keq_r_0526, Vmax_r_0526, intracellular, kmp_s_0734r_0526, kmp_s_0763_br_0526, kmp_s_1096r_0526, kms_s_0732r_0526, kms_s_1091r_0526, s_0732, s_0734, s_0763_b, s_1091, s_1096) = Vmax_r_0526 * (1 / kms_s_0732r_0526)^1 * (1 / kms_s_1091r_0526)^1 * (s_0732^1 * s_1091^1 - s_0734^1 * s_0763_b^1 * s_1096^1 / Keq_r_0526) / ((1 + s_0732 / kms_s_0732r_0526) * (1 + s_1091 / kms_s_1091r_0526) + (1 + s_0734 / kmp_s_0734r_0526) * (1 + s_0763_b / kmp_s_0763_br_0526) * (1 + s_1096 / kmp_s_1096r_0526) - 1) / intracellular
- function_136(Keq_r_0528, Vmax_r_0528, intracellular, kmp_s_0732r_0528, kmp_s_1207r_0528, kms_s_1315r_0528, kms_s_1434_br_0528, s_0732, s_1207, s_1315, s_1434_b) = Vmax_r_0528 * (1 / kms_s_1315r_0528)^1 * (1 / kms_s_1434_br_0528)^1 * (s_1315^1 * s_1434_b^1 - s_0732^1 * s_1207^1 / Keq_r_0528) / ((1 + s_1315 / kms_s_1315r_0528) * (1 + s_1434_b / kms_s_1434_br_0528) + (1 + s_0732 / kmp_s_0732r_0528) * (1 + s_1207 / kmp_s_1207r_0528) - 1) / intracellular
- function_139(Keq_r_0534, Vmax_r_0534, intracellular, kmp_s_0083r_0534, kmp_s_0514r_0534, kmp_s_0763_br_0534, kms_s_0386r_0534, kms_s_1315r_0534, s_0083, s_0386, s_0514, s_0763_b, s_1315) = Vmax_r_0534 * (1 / kms_s_0386r_0534)^1 * (1 / kms_s_1315r_0534)^1 * (s_0386^1 * s_1315^1 - s_0083^1 * s_0514^1 * s_0763_b^2 / Keq_r_0534) / ((1 + s_0386 / kms_s_0386r_0534) * (1 + s_1315 / kms_s_1315r_0534) + (1 + s_0083 / kmp_s_0083r_0534) * (1 + s_0514 / kmp_s_0514r_0534) * (1 + s_0763_b / kmp_s_0763_br_0534) - 1) / intracellular
- function_140(Keq_r_0538, Vmax_r_0538, intracellular, kmp_s_0307r_0538, kmp_s_0430r_0538, kmp_s_0470r_0538, kmp_s_1087r_0538, kms_s_0309r_0538, kms_s_0740r_0538, kms_s_1082r_0538, s_0307, s_0309, s_0430, s_0470, s_0740, s_1082, s_1087) = Vmax_r_0538 * (1 / kms_s_0309r_0538)^1 * (1 / kms_s_0740r_0538)^1 * (1 / kms_s_1082r_0538)^1 * (s_0309^1 * s_0740^1 * s_1082^1 - s_0307^1 * s_0430^1 * s_0470^1 * s_1087^1 / Keq_r_0538) / ((1 + s_0309 / kms_s_0309r_0538) * (1 + s_0740 / kms_s_0740r_0538) * (1 + s_1082 / kms_s_1082r_0538) + (1 + s_0307 / kmp_s_0307r_0538) * (1 + s_0430 / kmp_s_0430r_0538) * (1 + s_0470 / kmp_s_0470r_0538) * (1 + s_1087 / kmp_s_1087r_0538) - 1) / intracellular
- function_141(Keq_r_0539, Vmax_r_0539, intracellular, kmp_s_0309r_0539, kmp_s_0943r_0539, kms_s_0307r_0539, kms_s_0740r_0539, kms_s_1434_br_0539, s_0307, s_0309, s_0740, s_0943, s_1434_b) = Vmax_r_0539 * (1 / kms_s_0307r_0539)^1 * (1 / kms_s_0740r_0539)^1 * (1 / kms_s_1434_br_0539)^1 * (s_0307^1 * s_0740^1 * s_1434_b^1 - s_0309^1 * s_0943^1 / Keq_r_0539) / ((1 + s_0307 / kms_s_0307r_0539) * (1 + s_0740 / kms_s_0740r_0539) * (1 + s_1434_b / kms_s_1434_br_0539) + (1 + s_0309 / kmp_s_0309r_0539) * (1 + s_0943 / kmp_s_0943r_0539) - 1) / intracellular
- function_142(Keq_r_0547, Vmax_r_0547, intracellular, kmp_s_0438r_0547, kmp_s_0763_br_0547, kmp_s_1411r_0547, kms_s_1415r_0547, kms_s_1434_br_0547, s_0438, s_0763_b, s_1411, s_1415, s_1434_b) = Vmax_r_0547 * (1 / kms_s_1415r_0547)^1 * (1 / kms_s_1434_br_0547)^1 * (s_1415^1 * s_1434_b^1 - s_0438^1 * s_0763_b^1 * s_1411^1 / Keq_r_0547) / ((1 + s_1415 / kms_s_1415r_0547) * (1 + s_1434_b / kms_s_1434_br_0547) + (1 + s_0438 / kmp_s_0438r_0547) * (1 + s_0763_b / kmp_s_0763_br_0547) * (1 + s_1411 / kmp_s_1411r_0547) - 1) / intracellular
- function_143(Keq_r_0551, Vmax_r_0551, intracellular, kmp_s_0434r_0551, kmp_s_0605r_0551, kmp_s_0752r_0551, kmp_s_0763_br_0551, kmp_s_0899r_0551, kms_s_0306r_0551, kms_s_0446r_0551, kms_s_0907r_0551, kms_s_1434_br_0551, s_0306, s_0434, s_0446, s_0605, s_0752, s_0763_b, s_0899, s_0907, s_1434_b) = Vmax_r_0551 * (1 / kms_s_0306r_0551)^1 * (1 / kms_s_0446r_0551)^1 * (1 / kms_s_0907r_0551)^1 * (1 / kms_s_1434_br_0551)^1 * (s_0306^1 * s_0446^1 * s_0907^1 * s_1434_b^1 - s_0434^1 * s_0605^1 * s_0752^1 * s_0763_b^2 * s_0899^1 / Keq_r_0551) / ((1 + s_0306 / kms_s_0306r_0551) * (1 + s_0446 / kms_s_0446r_0551) * (1 + s_0907 / kms_s_0907r_0551) * (1 + s_1434_b / kms_s_1434_br_0551) + (1 + s_0434 / kmp_s_0434r_0551) * (1 + s_0605 / kmp_s_0605r_0551) * (1 + s_0752 / kmp_s_0752r_0551) * (1 + s_0763_b / kmp_s_0763_br_0551) * (1 + s_0899 / kmp_s_0899r_0551) - 1) / intracellular
- function_144(Keq_r_0562, Vmax_r_0562, intracellular, kmp_s_0145r_0562, kmp_s_0605r_0562, kmp_s_0689r_0562, kmp_s_0763_br_0562, kms_s_0755r_0562, kms_s_1434_br_0562, s_0145, s_0605, s_0689, s_0755, s_0763_b, s_1434_b) = Vmax_r_0562 * (1 / kms_s_0755r_0562)^1 * (1 / kms_s_1434_br_0562)^3 * (s_0755^1 * s_1434_b^3 - s_0145^1 * s_0605^1 * s_0689^1 * s_0763_b^2 / Keq_r_0562) / ((1 + s_0755 / kms_s_0755r_0562) * (1 + s_1434_b / kms_s_1434_br_0562) + (1 + s_0145 / kmp_s_0145r_0562) * (1 + s_0605 / kmp_s_0605r_0562) * (1 + s_0689 / kmp_s_0689r_0562) * (1 + s_0763_b / kmp_s_0763_br_0562) - 1) / intracellular
- function_145(Keq_r_0567, Vmax_r_0567, intracellular, kmp_s_0400r_0567, kmp_s_0706r_0567, kms_s_0446r_0567, kms_s_0752r_0567, s_0400, s_0446, s_0706, s_0752) = Vmax_r_0567 * (1 / kms_s_0446r_0567)^1 * (1 / kms_s_0752r_0567)^1 * (s_0446^1 * s_0752^1 - s_0400^1 * s_0706^1 / Keq_r_0567) / ((1 + s_0446 / kms_s_0446r_0567) * (1 + s_0752 / kms_s_0752r_0567) + (1 + s_0400 / kmp_s_0400r_0567) * (1 + s_0706 / kmp_s_0706r_0567) - 1) / intracellular
- function_146(Keq_r_0568, Vmax_r_0568, intracellular, kmp_s_0562r_0568, kmp_s_0706r_0568, kms_s_0566r_0568, kms_s_0752r_0568, s_0562, s_0566, s_0706, s_0752) = Vmax_r_0568 * (1 / kms_s_0566r_0568)^1 * (1 / kms_s_0752r_0568)^1 * (s_0566^1 * s_0752^1 - s_0562^1 * s_0706^1 / Keq_r_0568) / ((1 + s_0566 / kms_s_0566r_0568) * (1 + s_0752 / kms_s_0752r_0568) + (1 + s_0562 / kmp_s_0562r_0568) * (1 + s_0706 / kmp_s_0706r_0568) - 1) / intracellular
- function_147(Keq_r_0573, Vmax_r_0573, intracellular, kmp_s_0400r_0573, kmp_s_0410r_0573, kmp_s_0763_br_0573, kms_s_0446r_0573, kms_s_0545r_0573, s_0400, s_0410, s_0446, s_0545, s_0763_b) = Vmax_r_0573 * (1 / kms_s_0446r_0573)^1 * (1 / kms_s_0545r_0573)^1 * (s_0446^1 * s_0545^1 - s_0400^1 * s_0410^1 * s_0763_b^1 / Keq_r_0573) / ((1 + s_0446 / kms_s_0446r_0573) * (1 + s_0545 / kms_s_0545r_0573) + (1 + s_0400 / kmp_s_0400r_0573) * (1 + s_0410 / kmp_s_0410r_0573) * (1 + s_0763_b / kmp_s_0763_br_0573) - 1) / intracellular
- function_148(Keq_r_0575, Vmax_r_0575, intracellular, kmp_s_0763_br_0575, kmp_s_0911r_0575, kmp_s_1087r_0575, kms_s_0915r_0575, kms_s_1082r_0575, kms_s_1434_br_0575, s_0763_b, s_0911, s_0915, s_1082, s_1087, s_1434_b) = Vmax_r_0575 * (1 / kms_s_0915r_0575)^1 * (1 / kms_s_1082r_0575)^2 * (1 / kms_s_1434_br_0575)^1 * (s_0915^1 * s_1082^2 * s_1434_b^1 - s_0763_b^3 * s_0911^1 * s_1087^2 / Keq_r_0575) / ((1 + s_0915 / kms_s_0915r_0575) * (1 + s_1082 / kms_s_1082r_0575) * (1 + s_1434_b / kms_s_1434_br_0575) + (1 + s_0763_b / kmp_s_0763_br_0575) * (1 + s_0911 / kmp_s_0911r_0575) * (1 + s_1087 / kmp_s_1087r_0575) - 1) / intracellular
- function_149(Keq_r_0576, Vmax_r_0576, intracellular, kmp_s_0915r_0576, kmp_s_1207r_0576, kms_s_0916r_0576, kms_s_1434_br_0576, s_0915, s_0916, s_1207, s_1434_b) = Vmax_r_0576 * (1 / kms_s_0916r_0576)^1 * (1 / kms_s_1434_br_0576)^1 * (s_0916^1 * s_1434_b^1 - s_0915^1 * s_1207^1 / Keq_r_0576) / ((1 + s_0916 / kms_s_0916r_0576) * (1 + s_1434_b / kms_s_1434_br_0576) + (1 + s_0915 / kmp_s_0915r_0576) * (1 + s_1207 / kmp_s_1207r_0576) - 1) / intracellular
- function_150(Keq_r_0577, Vmax_r_0577, intracellular, kmp_s_0185r_0577, kmp_s_0916r_0577, kms_s_0212r_0577, kms_s_0899r_0577, s_0185, s_0212, s_0899, s_0916) = Vmax_r_0577 * (1 / kms_s_0212r_0577)^1 * (1 / kms_s_0899r_0577)^1 * (s_0212^1 * s_0899^1 - s_0185^1 * s_0916^1 / Keq_r_0577) / ((1 + s_0212 / kms_s_0212r_0577) * (1 + s_0899 / kms_s_0899r_0577) + (1 + s_0185 / kmp_s_0185r_0577) * (1 + s_0916 / kmp_s_0916r_0577) - 1) / intracellular
- function_151(Keq_r_0581, Vmax_r_0581, intracellular, kmp_s_0800r_0581, kms_s_0468r_0581, kms_s_1434_br_0581, s_0468, s_0800, s_1434_b) = Vmax_r_0581 * (1 / kms_s_0468r_0581)^1 * (1 / kms_s_1434_br_0581)^1 * (s_0468^1 * s_1434_b^1 - s_0800^1 / Keq_r_0581) / ((1 + s_0468 / kms_s_0468r_0581) * (1 + s_1434_b / kms_s_1434_br_0581) + 1 + s_0800 / kmp_s_0800r_0581 - 1) / intracellular
- function_152(Keq_r_0582, Vmax_r_0582, intracellular, kmp_s_0514r_0582, kmp_s_0763_br_0582, kmp_s_0798r_0582, kms_s_0185r_0582, kms_s_0380r_0582, kms_s_1434_br_0582, s_0185, s_0380, s_0514, s_0763_b, s_0798, s_1434_b) = Vmax_r_0582 * (1 / kms_s_0185r_0582)^1 * (1 / kms_s_0380r_0582)^1 * (1 / kms_s_1434_br_0582)^1 * (s_0185^1 * s_0380^1 * s_1434_b^1 - s_0514^1 * s_0763_b^1 * s_0798^1 / Keq_r_0582) / ((1 + s_0185 / kms_s_0185r_0582) * (1 + s_0380 / kms_s_0380r_0582) * (1 + s_1434_b / kms_s_1434_br_0582) + (1 + s_0514 / kmp_s_0514r_0582) * (1 + s_0763_b / kmp_s_0763_br_0582) * (1 + s_0798 / kmp_s_0798r_0582) - 1) / intracellular
- function_153(Keq_r_0585, Vmax_r_0585, intracellular, kmp_s_0180r_0585, kmp_s_0763_br_0585, kmp_s_1087r_0585, kms_s_0800r_0585, kms_s_1082r_0585, s_0180, s_0763_b, s_0800, s_1082, s_1087) = Vmax_r_0585 * (1 / kms_s_0800r_0585)^1 * (1 / kms_s_1082r_0585)^1 * (s_0800^1 * s_1082^1 - s_0180^1 * s_0763_b^1 * s_1087^1 / Keq_r_0585) / ((1 + s_0800 / kms_s_0800r_0585) * (1 + s_1082 / kms_s_1082r_0585) + (1 + s_0180 / kmp_s_0180r_0585) * (1 + s_0763_b / kmp_s_0763_br_0585) * (1 + s_1087 / kmp_s_1087r_0585) - 1) / intracellular
- function_154(Keq_r_0586, Vmax_r_0586, intracellular, kmp_s_0919r_0586, kmp_s_1082r_0586, kms_s_0763_br_0586, kms_s_0886r_0586, kms_s_1087r_0586, s_0763_b, s_0886, s_0919, s_1082, s_1087) = Vmax_r_0586 * (1 / kms_s_0763_br_0586)^1 * (1 / kms_s_0886r_0586)^1 * (1 / kms_s_1087r_0586)^1 * (s_0763_b^1 * s_0886^1 * s_1087^1 - s_0919^1 * s_1082^1 / Keq_r_0586) / ((1 + s_0763_b / kms_s_0763_br_0586) * (1 + s_0886 / kms_s_0886r_0586) * (1 + s_1087 / kms_s_1087r_0586) + (1 + s_0919 / kmp_s_0919r_0586) * (1 + s_1082 / kmp_s_1082r_0586) - 1) / intracellular
- function_155(Keq_r_0588, Vmax_r_0588, intracellular, kmp_s_0400r_0588, kmp_s_0763_br_0588, kmp_s_1122r_0588, kms_s_0446r_0588, kms_s_0919r_0588, s_0400, s_0446, s_0763_b, s_0919, s_1122) = Vmax_r_0588 * (1 / kms_s_0446r_0588)^1 * (1 / kms_s_0919r_0588)^1 * (s_0446^1 * s_0919^1 - s_0400^1 * s_0763_b^1 * s_1122^1 / Keq_r_0588) / ((1 + s_0446 / kms_s_0446r_0588) * (1 + s_0919 / kms_s_0919r_0588) + (1 + s_0400 / kmp_s_0400r_0588) * (1 + s_0763_b / kmp_s_0763_br_0588) * (1 + s_1122 / kmp_s_1122r_0588) - 1) / intracellular
- function_156(Keq_r_0589, Vmax_r_0589, intracellular, kmp_s_0514r_0589, kmp_s_1117r_0589, kms_s_0380r_0589, kms_s_0919r_0589, s_0380, s_0514, s_0919, s_1117) = Vmax_r_0589 * (1 / kms_s_0380r_0589)^1 * (1 / kms_s_0919r_0589)^1 * (s_0380^1 * s_0919^1 - s_0514^1 * s_1117^1 / Keq_r_0589) / ((1 + s_0380 / kms_s_0380r_0589) * (1 + s_0919 / kms_s_0919r_0589) + (1 + s_0514 / kmp_s_0514r_0589) * (1 + s_1117 / kmp_s_1117r_0589) - 1) / intracellular
- function_157(Keq_r_0598, Vmax_r_0598, intracellular, kmp_s_0031r_0598, kmp_s_0514r_0598, kmp_s_1091r_0598, kms_s_0225r_0598, kms_s_0763_br_0598, kms_s_1096r_0598, s_0031, s_0225, s_0514, s_0763_b, s_1091, s_1096) = Vmax_r_0598 * (1 / kms_s_0225r_0598)^1 * (1 / kms_s_0763_br_0598)^2 * (1 / kms_s_1096r_0598)^2 * (s_0225^1 * s_0763_b^2 * s_1096^2 - s_0031^1 * s_0514^1 * s_1091^2 / Keq_r_0598) / ((1 + s_0225 / kms_s_0225r_0598) * (1 + s_0763_b / kms_s_0763_br_0598) * (1 + s_1096 / kms_s_1096r_0598) + (1 + s_0031 / kmp_s_0031r_0598) * (1 + s_0514 / kmp_s_0514r_0598) * (1 + s_1091 / kmp_s_1091r_0598) - 1) / intracellular
- function_158(Keq_r_0599, Vmax_r_0599, intracellular, kmp_s_0225r_0599, kmp_s_0514r_0599, kmp_s_0763_br_0599, kms_s_0374r_0599, kms_s_0380r_0599, kms_s_1434_br_0599, s_0225, s_0374, s_0380, s_0514, s_0763_b, s_1434_b) = Vmax_r_0599 * (1 / kms_s_0374r_0599)^1 * (1 / kms_s_0380r_0599)^1 * (1 / kms_s_1434_br_0599)^1 * (s_0374^1 * s_0380^1 * s_1434_b^1 - s_0225^1 * s_0514^1 * s_0763_b^1 / Keq_r_0599) / ((1 + s_0374 / kms_s_0374r_0599) * (1 + s_0380 / kms_s_0380r_0599) * (1 + s_1434_b / kms_s_1434_br_0599) + (1 + s_0225 / kmp_s_0225r_0599) * (1 + s_0514 / kmp_s_0514r_0599) * (1 + s_0763_b / kmp_s_0763_br_0599) - 1) / intracellular
- function_159(Keq_r_0604, Vmax_r_0604, intracellular, kmp_s_0317r_0604, kmp_s_0532r_0604, kmp_s_0763_br_0604, kmp_s_0899r_0604, kms_s_0315r_0604, kms_s_0907r_0604, s_0315, s_0317, s_0532, s_0763_b, s_0899, s_0907) = Vmax_r_0604 * (1 / kms_s_0315r_0604)^1 * (1 / kms_s_0907r_0604)^1 * (s_0315^1 * s_0907^1 - s_0317^1 * s_0532^1 * s_0763_b^1 * s_0899^1 / Keq_r_0604) / ((1 + s_0315 / kms_s_0315r_0604) * (1 + s_0907 / kms_s_0907r_0604) + (1 + s_0317 / kmp_s_0317r_0604) * (1 + s_0532 / kmp_s_0532r_0604) * (1 + s_0763_b / kmp_s_0763_br_0604) * (1 + s_0899 / kmp_s_0899r_0604) - 1) / intracellular
- function_160(Keq_r_0605, Vmax_r_0605, intracellular, kmp_s_0212r_0605, kmp_s_1434_br_0605, kms_s_0532r_0605, s_0212, s_0532, s_1434_b) = Vmax_r_0605 * (1 / kms_s_0532r_0605)^1 * (s_0532^1 - s_0212^1 * s_1434_b^1 / Keq_r_0605) / (1 + s_0532 / kms_s_0532r_0605 + (1 + s_0212 / kmp_s_0212r_0605) * (1 + s_1434_b / kmp_s_1434_br_0605) - 1) / intracellular
- function_161(Keq_r_0606, Vmax_r_0606, intracellular, kmp_s_0816r_0606, kmp_s_1434_br_0606, kms_s_0325r_0606, s_0325, s_0816, s_1434_b) = Vmax_r_0606 * (1 / kms_s_0325r_0606)^1 * (s_0325^1 - s_0816^1 * s_1434_b^1 / Keq_r_0606) / (1 + s_0325 / kms_s_0325r_0606 + (1 + s_0816 / kmp_s_0816r_0606) * (1 + s_1434_b / kmp_s_1434_br_0606) - 1) / intracellular
- function_162(Keq_r_0607, Vmax_r_0607, intracellular, kmp_s_0306r_0607, kmp_s_0763_br_0607, kmp_s_1087r_0607, kms_s_0816r_0607, kms_s_1082r_0607, kms_s_1434_br_0607, s_0306, s_0763_b, s_0816, s_1082, s_1087, s_1434_b) = Vmax_r_0607 * (1 / kms_s_0816r_0607)^1 * (1 / kms_s_1082r_0607)^1 * (1 / kms_s_1434_br_0607)^1 * (s_0816^1 * s_1082^1 * s_1434_b^1 - s_0306^1 * s_0763_b^1 * s_1087^1 / Keq_r_0607) / ((1 + s_0816 / kms_s_0816r_0607) * (1 + s_1082 / kms_s_1082r_0607) * (1 + s_1434_b / kms_s_1434_br_0607) + (1 + s_0306 / kmp_s_0306r_0607) * (1 + s_0763_b / kmp_s_0763_br_0607) * (1 + s_1087 / kmp_s_1087r_0607) - 1) / intracellular
- function_163(Keq_r_0608, Vmax_r_0608, intracellular, kmp_s_0088r_0608, kmp_s_0470r_0608, kmp_s_1434_br_0608, kms_s_0078r_0608, kms_s_0763_br_0608, s_0078, s_0088, s_0470, s_0763_b, s_1434_b) = Vmax_r_0608 * (1 / kms_s_0078r_0608)^1 * (1 / kms_s_0763_br_0608)^1 * (s_0078^1 * s_0763_b^1 - s_0088^1 * s_0470^1 * s_1434_b^1 / Keq_r_0608) / ((1 + s_0078 / kms_s_0078r_0608) * (1 + s_0763_b / kms_s_0763_br_0608) + (1 + s_0088 / kmp_s_0088r_0608) * (1 + s_0470 / kmp_s_0470r_0608) * (1 + s_1434_b / kmp_s_1434_br_0608) - 1) / intracellular
- function_164(Keq_r_0610, Vmax_r_0610, intracellular, kmp_s_0763_br_0610, kmp_s_1207r_0610, kms_s_0605r_0610, kms_s_1434_br_0610, s_0605, s_0763_b, s_1207, s_1434_b) = Vmax_r_0610 * (1 / kms_s_0605r_0610)^1 * (1 / kms_s_1434_br_0610)^1 * (s_0605^1 * s_1434_b^1 - s_0763_b^1 * s_1207^2 / Keq_r_0610) / ((1 + s_0605 / kms_s_0605r_0610) * (1 + s_1434_b / kms_s_1434_br_0610) + (1 + s_0763_b / kmp_s_0763_br_0610) * (1 + s_1207 / kmp_s_1207r_0610) - 1) / intracellular
- function_165(Keq_r_0618, Vmax_r_0618, intracellular, kmp_s_0824r_0618, kms_s_0128r_0618, kms_s_1013r_0618, s_0128, s_0824, s_1013) = Vmax_r_0618 * (1 / kms_s_0128r_0618)^1 * (1 / kms_s_1013r_0618)^1 * (s_0128^1 * s_1013^1 - s_0824^1 / Keq_r_0618) / ((1 + s_0128 / kms_s_0128r_0618) * (1 + s_1013 / kms_s_1013r_0618) + 1 + s_0824 / kmp_s_0824r_0618 - 1) / intracellular
- function_166(Keq_r_0621, Vmax_r_0621, intracellular, kmp_s_0828r_0621, kms_s_0128r_0621, kms_s_1060r_0621, s_0128, s_0828, s_1060) = Vmax_r_0621 * (1 / kms_s_0128r_0621)^1 * (1 / kms_s_1060r_0621)^1 * (s_0128^1 * s_1060^1 - s_0828^1 / Keq_r_0621) / ((1 + s_0128 / kms_s_0128r_0621) * (1 + s_1060 / kms_s_1060r_0621) + 1 + s_0828 / kmp_s_0828r_0621 - 1) / intracellular
- function_167(Keq_r_0630, Vmax_r_0630, intracellular, kmp_s_0185r_0630, kmp_s_0470r_0630, kmp_s_1096r_0630, kms_s_0847r_0630, kms_s_1091r_0630, s_0185, s_0470, s_0847, s_1091, s_1096) = Vmax_r_0630 * (1 / kms_s_0847r_0630)^1 * (1 / kms_s_1091r_0630)^1 * (s_0847^1 * s_1091^1 - s_0185^1 * s_0470^1 * s_1096^1 / Keq_r_0630) / ((1 + s_0847 / kms_s_0847r_0630) * (1 + s_1091 / kms_s_1091r_0630) + (1 + s_0185 / kmp_s_0185r_0630) * (1 + s_0470 / kmp_s_0470r_0630) * (1 + s_1096 / kmp_s_1096r_0630) - 1) / intracellular
- function_168(Keq_r_0633, Vmax_r_0633, intracellular, kmp_s_0749r_0633, kmp_s_1338r_0633, kms_s_0847r_0633, s_0749, s_0847, s_1338) = Vmax_r_0633 * (1 / kms_s_0847r_0633)^1 * (s_0847^1 - s_0749^1 * s_1338^1 / Keq_r_0633) / (1 + s_0847 / kms_s_0847r_0633 + (1 + s_0749 / kmp_s_0749r_0633) * (1 + s_1338 / kmp_s_1338r_0633) - 1) / intracellular
- function_169(Keq_r_0634, Vmax_r_0634, intracellular, kmp_s_0185r_0634, kmp_s_0920r_0634, kms_s_0058r_0634, kms_s_0899r_0634, s_0058, s_0185, s_0899, s_0920) = Vmax_r_0634 * (1 / kms_s_0058r_0634)^1 * (1 / kms_s_0899r_0634)^1 * (s_0058^1 * s_0899^1 - s_0185^1 * s_0920^1 / Keq_r_0634) / ((1 + s_0058 / kms_s_0058r_0634) * (1 + s_0899 / kms_s_0899r_0634) + (1 + s_0185 / kmp_s_0185r_0634) * (1 + s_0920 / kmp_s_0920r_0634) - 1) / intracellular
- function_214(Keq_r_0866, Vmax_r_0866, intracellular, kmp_s_0193r_0866, kms_s_0264r_0866, s_0193, s_0264) = Vmax_r_0866 * (1 / kms_s_0264r_0866)^1 * (s_0264^1 - s_0193^1 / Keq_r_0866) / (1 + s_0264 / kms_s_0264r_0866 + 1 + s_0193 / kmp_s_0193r_0866 - 1) / intracellular
- function_215(Keq_r_0873, Vmax_r_0873, intracellular, kmp_s_1228r_0873, kmp_s_1290r_0873, kms_s_1225r_0873, kms_s_1293r_0873, s_1225, s_1228, s_1290, s_1293) = Vmax_r_0873 * (1 / kms_s_1225r_0873)^1 * (1 / kms_s_1293r_0873)^1 * (s_1225^1 * s_1293^1 - s_1228^1 * s_1290^1 / Keq_r_0873) / ((1 + s_1225 / kms_s_1225r_0873) * (1 + s_1293 / kms_s_1293r_0873) + (1 + s_1228 / kmp_s_1228r_0873) * (1 + s_1290 / kmp_s_1290r_0873) - 1) / intracellular
- function_216(Keq_r_0874, Vmax_r_0874, intracellular, kmp_s_0763_br_0874, kmp_s_1225r_0874, kmp_s_1290r_0874, kms_s_1226r_0874, kms_s_1293r_0874, s_0763_b, s_1225, s_1226, s_1290, s_1293) = Vmax_r_0874 * (1 / kms_s_1226r_0874)^1 * (1 / kms_s_1293r_0874)^1 * (s_1226^1 * s_1293^1 - s_0763_b^1 * s_1225^1 * s_1290^1 / Keq_r_0874) / ((1 + s_1226 / kms_s_1226r_0874) * (1 + s_1293 / kms_s_1293r_0874) + (1 + s_0763_b / kmp_s_0763_br_0874) * (1 + s_1225 / kmp_s_1225r_0874) * (1 + s_1290 / kmp_s_1290r_0874) - 1) / intracellular
- function_217(Keq_r_0875, Vmax_r_0875, intracellular, kmp_s_0553r_0875, kms_s_0554r_0875, s_0553, s_0554) = Vmax_r_0875 * (1 / kms_s_0554r_0875)^1 * (s_0554^1 - s_0553^1 / Keq_r_0875) / (1 + s_0554 / kms_s_0554r_0875 + 1 + s_0553 / kmp_s_0553r_0875 - 1) / intracellular
- function_218(Keq_r_0877, Vmax_r_0877, intracellular, kmp_s_0021r_0877, kmp_s_0400r_0877, kms_s_0022r_0877, kms_s_0446r_0877, s_0021, s_0022, s_0400, s_0446) = Vmax_r_0877 * (1 / kms_s_0022r_0877)^1 * (1 / kms_s_0446r_0877)^1 * (s_0022^1 * s_0446^1 - s_0021^1 * s_0400^1 / Keq_r_0877) / ((1 + s_0022 / kms_s_0022r_0877) * (1 + s_0446 / kms_s_0446r_0877) + (1 + s_0021 / kmp_s_0021r_0877) * (1 + s_0400 / kmp_s_0400r_0877) - 1) / intracellular
- function_219(Keq_r_0881, Vmax_r_0881, intracellular, kmp_s_0079r_0881, kms_s_0080r_0881, kms_s_1434_br_0881, s_0079, s_0080, s_1434_b) = Vmax_r_0881 * (1 / kms_s_0080r_0881)^1 * (1 / kms_s_1434_br_0881)^1 * (s_0080^1 * s_1434_b^1 - s_0079^1 / Keq_r_0881) / ((1 + s_0080 / kms_s_0080r_0881) * (1 + s_1434_b / kms_s_1434_br_0881) + 1 + s_0079 / kmp_s_0079r_0881 - 1) / intracellular
- function_220(Keq_r_0882, Vmax_r_0882, intracellular, kmp_s_0080r_0882, kmp_s_0605r_0882, kmp_s_0763_br_0882, kms_s_0334r_0882, kms_s_1434_br_0882, s_0080, s_0334, s_0605, s_0763_b, s_1434_b) = Vmax_r_0882 * (1 / kms_s_0334r_0882)^1 * (1 / kms_s_1434_br_0882)^1 * (s_0334^1 * s_1434_b^1 - s_0080^1 * s_0605^1 * s_0763_b^1 / Keq_r_0882) / ((1 + s_0334 / kms_s_0334r_0882) * (1 + s_1434_b / kms_s_1434_br_0882) + (1 + s_0080 / kmp_s_0080r_0882) * (1 + s_0605 / kmp_s_0605r_0882) * (1 + s_0763_b / kmp_s_0763_br_0882) - 1) / intracellular
- function_221(Keq_r_0883, Vmax_r_0883, intracellular, kmp_s_0318r_0883, kmp_s_0763_br_0883, kms_s_0316r_0883, kms_s_0470r_0883, s_0316, s_0318, s_0470, s_0763_b) = Vmax_r_0883 * (1 / kms_s_0316r_0883)^1 * (1 / kms_s_0470r_0883)^1 * (s_0316^1 * s_0470^1 - s_0318^1 * s_0763_b^1 / Keq_r_0883) / ((1 + s_0316 / kms_s_0316r_0883) * (1 + s_0470 / kms_s_0470r_0883) + (1 + s_0318 / kmp_s_0318r_0883) * (1 + s_0763_b / kmp_s_0763_br_0883) - 1) / intracellular
- function_222(Keq_r_0884, Vmax_r_0884, intracellular, kmp_s_0316r_0884, kmp_s_0400r_0884, kmp_s_0763_br_0884, kmp_s_1207r_0884, kms_s_0158r_0884, kms_s_0446r_0884, s_0158, s_0316, s_0400, s_0446, s_0763_b, s_1207) = Vmax_r_0884 * (1 / kms_s_0158r_0884)^1 * (1 / kms_s_0446r_0884)^1 * (s_0158^1 * s_0446^1 - s_0316^1 * s_0400^1 * s_0763_b^2 * s_1207^1 / Keq_r_0884) / ((1 + s_0158 / kms_s_0158r_0884) * (1 + s_0446 / kms_s_0446r_0884) + (1 + s_0316 / kmp_s_0316r_0884) * (1 + s_0400 / kmp_s_0400r_0884) * (1 + s_0763_b / kmp_s_0763_br_0884) * (1 + s_1207 / kmp_s_1207r_0884) - 1) / intracellular
- function_223(Keq_r_0885, Vmax_r_0885, intracellular, kmp_s_0309r_0885, kmp_s_0325r_0885, kms_s_0122r_0885, kms_s_0317r_0885, s_0122, s_0309, s_0317, s_0325) = Vmax_r_0885 * (1 / kms_s_0122r_0885)^1 * (1 / kms_s_0317r_0885)^1 * (s_0122^1 * s_0317^1 - s_0309^1 * s_0325^1 / Keq_r_0885) / ((1 + s_0122 / kms_s_0122r_0885) * (1 + s_0317 / kms_s_0317r_0885) + (1 + s_0309 / kmp_s_0309r_0885) * (1 + s_0325 / kmp_s_0325r_0885) - 1) / intracellular

This is Stanford2013 - Kinetic model of yeast metabolic network (standard) (BioModels BIOMD0000000496).

Organism: Saccharomyces cerevisiae
Publication: PMID 24324546
Annotated as: GO:0008152, GO:1901576

Stanford2013 - Kinetic model of yeast metabolic network (standard)
Large-scale model construction based on a logical layering of data such as reaction fluxes, metabolite concentrations, and kinetic constants.
This model is described in the article:
Systematic construction of kinetic models from genome-scale metabolic networks.
Stanford NJ, Lubitz T, Smallbone K, Klipp E, Mendes P, Liebermeister W.
PLoS ONE 2013; 8(11): e79195
Abstract:
The quantitative effects of environmental and genetic perturbations on metabolism can be studied in silico using kinetic models. We present a strategy for large-scale model construction based on a logical layering of data such as reaction fluxes, metabolite concentrations, and kinetic constants. The resulting models contain realistic standard rate laws and plausible parameters, adhere to the laws of thermodynamics, and reproduce a predefined steady state. These features have not been simultaneously achieved by previous workflows. We demonstrate the advantages and limitations of the workflow by translating the yeast consensus metabolic network into a kinetic model. Despite crudely selected data, the model shows realistic control behaviour, a stable dynamic, and realistic response to perturbations in extracellular glucose concentrations. The paper concludes by outlining how new data can continuously be fed into the workflow and how iterative model building can assist in directing experiments.
[corrections made to the model compared to the paper, optional] (part 15 of 16)